Pathway figure: Activin Modulates the Transcriptional Response of LBT2 Cells to Gonadotropin-Releasing Hormone and Alters Cellular Proliferation
Paper: Activin Modulates the Transcriptional Response of LβT2 Cells to Gonadotropin-Releasing Hormone and Alters Cellular Proliferation. Hao Zhang, et al. Mol Endocrinol. ;20(11):2909-2930. PMC2673912, F6
Candidate Homo sapiens genes, from OCR of the figure and alias matching: CDK1, PLK1, GADD45A, TCP1, RAD50, FANCG, RELA, CDH1, CDR2, ATM, BRCA1, APC, BUB1, CDC20, CDK2, MDM2, VEGFA, ORC1, CDC25A, GTSE1

Caption: A, Highest scoring curated pathway regulated by GnRH in the absence of activin (P = 9.9 × 10−6). Black arrows indicate stimulatory interactions; black bars indicate inhibitory interactions. Green arrows indicate decreased expression; red arrows increased expression over the GnRH time course. B, Transcriptional interaction network generated from the combined list of cell cycle-related genes (P = 6.4 × 10−41, G score, −65.5). Yellow and white stars on the icons indicated multicomponent complexes or families. Changes in gene expression are indicated by the red arrows (up) or green arrows (down) next to the icon. Known interactions are shown by arrows. Red circles indicate the transcription factors that drive the network. Red spots indicate termination of the network due to the applied one-step filter. C, Legend of icons used in transcriptional network map. Original network is provided in the .
